IGFBP2 (insulin-like growth factor binding protein 2, 36kDa)
Signalling relations curated in SPIKE. Organism: Homo sapiens.

- Interacts with: INO80B [PMID 19095771]